Curated chemical-gene interactions, Comparative Toxicogenomics Database
Organism: Rattus norvegicus

Effects on cell and tissue processes:
- the compound inhibits the reaction [Deferoxamine results in increased histamine secretion mediated by immunoglobulin], in Peritoneum, Mast Cells (PMID 6188682)

Compound: 3,4-dimercaptotoluene (MeSH C502327)
